Pathway figure: Genetics and Epigenetics of Bone Remodeling and Metabolic Bone Diseases
Paper: Genetics and Epigenetics of Bone Remodeling and Metabolic Bone Diseases. Lucia Oton-Gonzalez, et al. Int J Mol Sci. 2022 Feb;23(3):1500. PMC8836080, F1
Automatic matches of the figure's words to Homo sapiens gene names (unchecked): SOST, LRP4, SFRP4, LRP6, LRP5

Caption: Schematic illustration of the Wingless/Int-1 (Wnt) signaling pathway. The Wnt signaling pathway and its components reported to be mutated in metabolic bone disease are reported. Activation of the canonical Wnt pathway leads to an increase in bone mass. Wnt ligands interact with co-receptor LRP5/6 and frizzled (FZD) to activate the Wnt signaling pathway. The inhibition of Wnt signaling is mediated by extracellular factors, such as sclerostin (SOST) and Dickkopf-related protein 1 (DKK-1) and leads to bone mass decrease. DKK-1 binds to the LRP5/6 co-receptor, thereby preventing activation by Wnt ligands. Inhibitory transmembrane protein LRP4, which is a SOST-interacting protein, is recruited and the Kremen proteins, which are high-affinity DKK-1 receptors, cooperate with DKK-1 to decrease Wnt signaling. In addition, secreted frizzled-related protein (SFRP) inhibits the canonical Wnt pathway by sequestering Wnt ligands. Mutations in Wnt signaling components result in pathway activation/inhibition. For example, loss-of-function mutations affecting SOST and LRP4 lead to Wnt pathway activation causing bone tissue sclerosteosis, as well as loss-of-function mutations of LRP5 and the WNT1 ligand result in Wnt signaling pathway inhibition leading to osteoporosis disorders.
